Organism: Prochlorococcus marinus (strain SARG / CCMP1375 / SS120)

Sub-pathway: (R)-lactate from methylglyoxal
Step 2 of 2: Hydroxyacylglutathione hydrolase, gene gloB (Pro_0561), UniProt Q7VD23, EC 3.1.2.6
  an S-(2-hydroxyacyl)glutathione + H2O = a 2-hydroxy carboxylate + glutathione + H(+) [RHEA:21864]
  Cofactors: Zn(2+)
  Function: Thiolesterase that catalyzes the hydrolysis of S-D-lactoyl-glutathione to form glutathione and D-lactic acid.
  Evidence for the pathway: by sequence model

Pathway: methylglyoxal degradation (secondary metabolite metabolism) in Prochlorococcus marinus (strain SARG / CCMP1375 / SS120).
